Candidate Homo sapiens genes, from OCR of the figure and alias matching: BDNF, MTOR, PDK1, EEF2K

Caption: Fast action antidepressants activate mTOR. NMDA and muscarinic receptors antagonists, as well as compounds that act on AMPA receptors activate the mTOR signalling pathway. The activated mTOR triggers a translational machinery, increasing protein synthesis involved with synaptogenesis. Among other synaptogenic molecules, BDNF is released and activates TrkB receptor, whose signalling activates mTOR pathway. Thus, BDNF increases synthesis and traffic of AMPA receptors, thereby increasing their availability and mTOR signalling. This positive feedback loop between AMPA and BDNF seems to be a mechanism involved in the amplification of synaptic plasticity, as well as for the rapid, robust and durable therapeutic antidepressant response. BDNF, brain‐derived neurotrophic factor; mTOR, mammalian target of rapamycin; NMDA, N‐methyl‐daspartate; AMPA, α‐amino‐3‐hydroxyl‐5‐methyl‐4‐isoxazole‐propionate; PI3K, phosphatidylinositol‐3‐kinase; MuscR, muscarinic receptor; ERK, extracellular signal‐regulated kinase; MEK, mitogen‐activated protein kinase; Akt, protein kinase B (PKB); PIP2, phosphatidylinositol biphosphate; PIP3, phosphatidylinositol triphosphate; PDK1, phosphoinositide‐dependent kinase‐1; S6K, ribosomal protein S6 kinase; eEF2K, eukaryotic elongation factor‐2 kinase; 4E‐BP, eukaryotic initiation factor 4E (eIF4E)‐binding proteins
Paper: New perspectives on the involvement of mTOR in depression as well as in the action of antidepressant drugs. Zuleide M. Ignácio, et al. Br J Clin Pharmacol. 2016 Nov;82(5):1280-1290. PMC5061805, Figure 1
Pathway figure: Fast action antidepressants activate mTOR
